N-alpha-benzoyl-N5-(2-chloro-1-iminoethyl)-L-ornithine amide
Homo sapiens, Comparative Toxicogenomics Database, MeSH C558727

Interactions in context:
- N-alpha-benzoyl-N5-(2-chloro-1-iminoethyl)-L-ornithine amide inhibits the reaction [Dieldrin results in increased expression of FOS mRNA] (PMID 31068361)

Effects on cell and tissue processes:
- N-alpha-benzoyl-N5-(2-chloro-1-iminoethyl)-L-ornithine amide inhibits the reaction [Dieldrin results in increased ncRNA transcription], in Jurkat Cells (PMID 31068361)
- N-alpha-benzoyl-N5-(2-chloro-1-iminoethyl)-L-ornithine amide results in increased negative regulation of hydrolase activity, in Jurkat Cells (PMID 31068361)
- [N-alpha-benzoyl-N5-(2-chloro-1-iminoethyl)-L-ornithine amide results in increased negative regulation of hydrolase activity] which results in decreased protein-arginine deiminase activity, in Jurkat Cells (PMID 31068361)
- N-alpha-benzoyl-N5-(2-chloro-1-iminoethyl)-L-ornithine amide inhibits the reaction [Bongkrekic Acid results in increased neutrophil extracellular trap], in Neutrophils (PMID 39730015)
